Hexamethonium
Telescopium telescopium, Comparative Toxicogenomics Database, MeSH D018738

Effects on cell and tissue processes:
- Hexamethonium results in decreased xenobiotic metabolic process, in Bodily Secretions (PMID 26034680)
- [Hexamethonium results in decreased xenobiotic metabolic process] which results in increased acetylation of 4-Aminobenzoic Acid, in Bodily Secretions (PMID 26034680)
